Regulated entity: TBC1D4
Type: protein
Organism: Homo sapiens
Identifier: O60343
Protein name: TBC1 domain family member 4

Curated causal relations that act on it:
AKT (protein family: AKT1, AKT2, AKT3) down-regulates TBC1D4 by phosphorylation.
  Evidence (PMID 12637568; Homo sapiens, muscle): Recently, we identified a 160-kda protein in adipocytes, designated as160, that is phosphorylated by the insulin-activated kinase akt

AKT1 (RAC-alpha serine/threonine-protein kinase) down-regulates TBC1D4 by phosphorylation.
  Evidence (PMID 12637568; Homo sapiens, muscle): Recently, we identified a 160-kda protein in adipocytes, designated as160, that is phosphorylated by the insulin-activated kinase akt

AKT2 (RAC-beta serine/threonine-protein kinase) down-regulates the activity of TBC1D4 by phosphorylation.
  Evidence (PMID 33810522; Homo sapiens): AKT2 phosphorylation blocks AS160 function enhancing GLUT4 intracellular vesicular transport, and as such promotes glucose uptake following insulin release . Notable mechanisms promoting this involves AKT2 mediated phosphorylation of the Rab-GTPase-activating protein TBC1D4, also known as AS160.

AKT (protein family: AKT1, AKT2, AKT3) acts, with unknown effect, on TBC1D4 by phosphorylation at Thr642 (QFRRRAHtFSHPPSS), Ser588 (RMRGRLGsVDSFERS).
  Evidence (PMID 16880201; Homo sapiens): 14-3-3 proteins interact with as160 in an insulin- and akt-dependent manner via an akt phosphorylation site, thr-642.
  Evidence (PMID 11994271; Mus musculus, 3T3-L1 cell): To determine directly whether AS160 was a substrate for Akt, we examined the phosphorylation of recombinant AS160, as well as mutant forms with Ser-588, Thr-642, or both converted to Ala, by recombinant Akt 1.

AKT1 (RAC-alpha serine/threonine-protein kinase) acts, with unknown effect, on TBC1D4 by phosphorylation at Thr642 (QFRRRAHtFSHPPSS).
  Evidence (PMID 16880201; Homo sapiens): 14-3-3 proteins interact with as160 in an insulin- and akt-dependent manner via an akt phosphorylation site, thr-642.